Pathway: L-histidine biosynthesis
Organism: Haemophilus influenzae (strain PittEE)

Class: Amino-acid biosynthesis

Sub-pathway: L-histidine from 5-phospho-alpha-D-ribose 1-diphosphate
Step 1 of 9: ATP phosphoribosyltransferase, gene hisG (CGSHiEE_00650), UniProt A5UA21, EC 2.4.2.17
  1-(5-phospho-beta-D-ribosyl)-ATP + diphosphate = 5-phospho-alpha-D-ribose 1-diphosphate + ATP [RHEA:18473]
  Cofactors: Mg(2+)
  Regulation: Feedback inhibited by histidine.
  Location: Cytoplasm
  Function: Catalyzes the condensation of ATP and 5-phosphoribose 1-diphosphate to form N'-(5'-phosphoribosyl)-ATP (PR-ATP). Has a crucial role in the pathway because the rate of histidine biosynthesis seems to be controlled primarily by regulation of HisG enzymatic activity.
  Evidence for the pathway: by sequence model
Step 4 of 9: 1-(5-phosphoribosyl)-5-[(5-phosphoribosylamino)methylideneamino] imidazole-4-carboxamide isomerase, gene hisA (CGSHiEE_00625), UniProt A5UA16, EC 5.3.1.16
  1-(5-phospho-beta-D-ribosyl)-5-[(5-phospho-beta-D-ribosylamino)methylideneamino]imidazole-4-carboxamide = 5-[(5-phospho-1-deoxy-D-ribulos-1-ylimino)methylamino]-1-(5-phospho-beta-D-ribosyl)imidazole-4-carboxamide [RHEA:15469]
  Location: Cytoplasm
  Evidence for the pathway: by sequence model
Step 5 of 9: Imidazole glycerol phosphate synthase subunit HisF, gene hisF (CGSHiEE_00620), UniProt A5UA15, EC 4.3.2.10
  5-[(5-phospho-1-deoxy-D-ribulos-1-ylimino)methylamino]-1-(5-phospho-beta-D-ribosyl)imidazole-4-carboxamide + L-glutamine = D-erythro-1-(imidazol-4-yl)glycerol 3-phosphate + 5-amino-1-(5-phospho-beta-D-ribosyl)imidazole-4-carboxamide + L-glutamate + H(+) [RHEA:24793]
  Location: Cytoplasm
  Evidence for the pathway: by sequence model
Step 6 of 9: Histidine biosynthesis bifunctional protein HisB, gene hisB (CGSHiEE_00635), UniProt A5UA18, EC 3.1.3.15, 4.2.1.19
  D-erythro-1-(imidazol-4-yl)glycerol 3-phosphate = 3-(imidazol-4-yl)-2-oxopropyl phosphate + H2O [RHEA:11040]
  L-histidinol phosphate + H2O = L-histidinol + phosphate [RHEA:14465]
  Cofactors: Mg(2+), Zn(2+)
  Location: Cytoplasm
  Evidence for the pathway: by sequence model
Step 7 of 9: Histidinol-phosphate aminotransferase, gene hisC (CGSHiEE_00640), UniProt A5UA19, EC 2.6.1.9
  L-histidinol phosphate + 2-oxoglutarate = 3-(imidazol-4-yl)-2-oxopropyl phosphate + L-glutamate [RHEA:23744]
  Cofactors: pyridoxal 5'-phosphate
  Evidence for the pathway: by sequence model
Step 8 of 9: Histidine biosynthesis bifunctional protein HisB, gene hisB (CGSHiEE_00635), UniProt A5UA18, EC 3.1.3.15, 4.2.1.19
  D-erythro-1-(imidazol-4-yl)glycerol 3-phosphate = 3-(imidazol-4-yl)-2-oxopropyl phosphate + H2O [RHEA:11040]
  L-histidinol phosphate + H2O = L-histidinol + phosphate [RHEA:14465]
  Cofactors: Mg(2+), Zn(2+)
  Location: Cytoplasm
  Evidence for the pathway: by sequence model
